Organism: Homo sapiens

Receptors in cell-cell communication lists:
FGFR1 (Fibroblast growth factor receptor 1): listed by Cellinker (via LIANA)
KIR2DL5A (Killer cell immunoglobulin-like receptor 2DL5A): listed by Cellinker (via LIANA)
LILRA1 (Leukocyte immunoglobulin-like receptor subfamily A member 1): listed by Cellinker (via LIANA)
LILRA3 (Leukocyte immunoglobulin-like receptor subfamily A member 3): listed by Cellinker (via LIANA)
LILRA6 (Leukocyte immunoglobulin-like receptor subfamily A member 6): listed by Cellinker (via LIANA)
LILRB3 (Leukocyte immunoglobulin-like receptor subfamily B member 3): listed by Cellinker (via LIANA)
LILRB5 (Leukocyte immunoglobulin-like receptor subfamily B member 5): listed by Cellinker (via LIANA)

Ligand: TNFRSF12A
Protein name: Tumor necrosis factor receptor superfamily member 12A